# The Viral Pore-forming Membrane Fusion Protein-3 (VMFP3) Family (TC 1.G.3)

Transporter Classification Database family. Class 1: Channels/Pores; subclass 1.G: Viral Fusion Pores.

The tick-borne encephalitis virus (TBEV) is a Class II fusion protein, consisting primarily of β-sheet structure with internal fusion peptides forming loops at the tips of β-strands. These proteins are in the virion, parallel to the viral membrane. There they exist as dimers that become β-stranded trimers upon membrane insertion and fusion (White et al. 2008). Fusion function depends on proteolytic processing. Other Class II VFPs include SFV E1/E2. The flavivirus dengue virus (DV) infects cells through a low-pH-triggered membrane fusion reaction mediated by the viral envelope protein E. E is an elongated transmembrane protein with three C-terminal TMSs and is organized as a homodimer on the mature virus particle. During fusion, the E protein homodimer dissociates, inserts the hydrophobic fusion loop into target membranes, and refolds into a trimeric hairpin in which domain III (DIII) packs against the central trimer. It is clear that E refolding drives membrane fusion. Liao et al. (2010) used truncated forms of the DV E protein to reconstitute trimerization in vitro. Protein constructs containing domains I and II (DI/II) were monomeric and interacted with membranes to form core trimers. DI/II-membrane interaction and trimerization occurred efficiently at both neutral and low pH. The DI/II core trimer was relatively unstable and could be stabilized by binding exogenous DIII or by the formation of mixed trimers containing DI/II plus E protein with all three TMSs. The mixed trimer has unoccupied DIII interaction sites that specifically bind exogenous DIII at either low or neutral pH. Protein constructs containing domains I and II (DI/II) were monomeric and interacted with membranes to form core trimers. DI/II-membrane interaction and trimerization occurred efficiently at both neutral and low pH. The DI/II core trimer was relatively unstable and could be stabilized by binding exogenous DIII or by the formation of mixed trimers containing DI/II plus E protein with all three TMSs. The mixed trimer has unoccupied DIII interaction sites that specifically bind exogenous DIII at either low or neutral pH. Truncated DV E proteins thus reconstitute hairpin formation and define properties of key domain interactions during DV fusion.